Protoheme biosynthesis in Mycobacterium bovis (strain BCG / Tokyo 172 / ATCC 35737 / TMC 1019)

Class: Porphyrin-containing compound metabolism

Member: Coproporphyrin III ferrochelatase, gene cpfC (JTY_1522), UniProt C1AND1, EC 4.99.1.9
  coproporphyrin III + Fe(2+) => Fe-coproporphyrin III + 2 H(+) [RHEA:49572]
  Location: Cytoplasm
  Evidence for the pathway: by sequence model
